UBXN6: innate immunity interactions
Curated in InnateDB. Organism: Homo sapiens.

APP physically associates with UBXN6 (UBXD1) (physical association). protein array, PMID 21832049